BEAF-32 (Boundary element-associated factor of 32kD) (part 1 of 2)
Drosophila melanogaster, DroID transcription factor to gene interactions

Targets from modENCODE-24-JAN-11 (6932):
Atg2, SMC5, Fen1, IntS8, Mad, Oscillin, CG16734, PIG-H, unc-104, CG13319, Snm1, Syx5, Zasp52, aux, Rpt5, CG14810, l(2)37Bb, Pfdn1, Muc26B, FBgn0038341, CG10194, CG15602, Mmp1, Gapdh2, IntS3,
FBgn0030170, r2d2, CG11134, Mon1, GCS2alpha, Mink, CG9471, robl, mip130, CG9945, CG9062, CG8128, FBgn0035987, Lrr47, Bdp1, CG14829, Txl, whd, und, mRpL3, CG2116, CG12316, CG11843, Psf2, CG31211,
Med, toc, Nup54, CG15120, AGO3, CG4610, CG16868, Ir60e, CG4884, lft, Fdx1, CG7881, CG5412, robls54B, PGAP2, CG8617, Usp10, CG15708, Nak, CG7519, mRpS26, CG11808, Tbcc, wal, ND-MWFE,
Hpf1, qtc, ItgaPS5, nero, Ufc1, grau, Dph1, CG31743, CG16753, His2Av, CG32533, Ntf-2, mRpL41, CG13630, CG7275, CG31523, CG3309, Rad1, HP4, Ocrl, CG8915, CG6428, Sbds, spi, Cdk2,
Alms1a, ND-B8, e(y)2, Orp8, CG7945, Upf3, CG12984, CG34021, Sesn, kraken, Phf7, CRIF, Polr1H, CG3777, cwo, ps, Pop4, Mys45A, Tao, CG7772, Rab39, CG31272, CG12118, AGO2, Srp14,
Atg17, CG8814, CG1233, Ndc1, CG16985, fal, CG5746, CG2061, CG13949, Noc3, c(3)G, CG7156, puf, Hsp67Bc, coil, Rrp5, CG34126, CG10561, ND-ACP, Bdbt, ttm3, Ubr1, CG2889, mad2, CG17717,
CG9003, CR14117, ND-49, GNBP2, CycY, CG30091, PolZ2, CG6583, CG10914, CG42361, Dark, Mef2, l(2)37Cb, Boot, CG7730, RpL10Ab, Gprk1, fru, psidin, CG17597, Fkbp39, CG5026, Nmt, CG7376, CG8176,
CG15306, CG3165, Strn-Mlck, CG2186, CG34033, SPoCk, wac, CG31550, Pgm2a, Nrg, drk, CG32428, Coa8, CG8195, ND-75, Art3, squ, CG42380, dco, Hr96, sni, CG13326, RYBP, l(3)76BDm, CG7963,
CG15012, Ctf4, Taldo, Nuf2, mRpL40, CG10324, CCT3, CG1271, Uqcc1, TTLL4B, CG2906, Crz, CG16974, MED18, CG6454, CG6321, Hat1, Dus2, CG14965, GlcAT-I, Tom7, CG8468, Lnpk, Pbp95, CG6845,
SC35, Syn1, Gas41, cid, Rbbp5, Mpc1, CG8833, mex1, oxt, Rab7, Taf9, Rrp42, CG14104, CG4853, CG34231, Usp7, jet, Uros1, CDase, Cubn2, CG13760, Taf7, CG33108, kmr, CG11555,
Samtor, CG5543, CG31249, moon, MED23, Mtpbeta, eEFSec, Paip1, RpS3A, CG9426, FBgn0259704, shg, cerv, CG1090, tow, sip2, Mthfs, cal1, Vha16-5, Sf3a2, CG34446, SelR, GIIIspla2, CG1620, bsd,
mRRF2, Ciao1, cpa, FBgn0039450, Tis11, Der-2, Calr, IntS2, CG5149, Madm, CG7379, SamDC, FBgn0030294, SNF4Agamma, RhoGAP93B, Khc, scny, Gnf1, tgo, thoc6, CSN4, Mekk1, CecA1, Vago, msps,
Rab21, OSCP1, CG9577, Syt14, FBgn0086899, CG6761, CG3706, Ank2, Cyp9f2, Gnptab, Su(var)3-7, pan, in, sub, Cortactin, CG32161, eIF4H1, Taf10b, FBgn0002607, prel, CG7878, FBgn0259917, CG5355, wdb, ppk12,
obst-I, CG10903, CG31253, Myo61F, rasp, CG8379, CG10859, CG7272, CheA56a, Dek, MED4, G9a, fs(1)K10, ana1, Pgant5, CG32409, Grip128, sturkopf, Dysb, Tab2, mahj, CG34229, CycT, HBS1, TORIP,
His3.3B, bai, CenG1A, Prp39, CG2921, CG18789, CG7011, FBgn0001974, eIF2Bepsilon, mei-S332, fry, Dap160, CG2972, CG7137, Ubc4, Snx17, Spc25, CG4324, PolD3, mRpL20, CR16735, CG12320, CG2225, mEFTu1, kune,
Ndae1, msk, Zip42C.1, Ogdh, Miro, Mco4, Rab9, AP-2mu, CG14511, Ance-5, CG2926, Las, Prosbeta7, CG14253, Nup154, Gug, CG12896, Ube4B, MrgBP, Cht8, CG32554, EndoB, Pex5, Spt3, CG14882,
CG13177, CG13484, AkhR, Cat, CG5281, PLCXD, Scox, RtGEF, Srp54k, CG10918, Apc2, CG1663, tsu, Coq3, CG3534, CG32795, gem, Agxt, CG42362, Mrtf, Smyd4-1, CR12842, BBS4, mus201, CG5377,
polybromo, CG11693, CG14817, CG14411, EMC10, Cwc25, Idh3a, CG10802, bel, Fkbp59, FBgn0050118, CG34296, Axn, osp, CG32708, Mtp, Sec61beta, Mt2, CG32452, Bet5, CG11638, Pex11c, Smyd3, Cyp6a22, CG8401,
mst, Drak, Cap-H2, Nle, CanB, Tsp42El, CG6878, scat, Roc1a, Wnt5, pcs, CCKLR-17D3, ca, CG33502, cib, CG8026, sip1, Esyt2, hts, Golgin97, Hip14, Vlet, Hydr1, Dhpr, apt,
mRpS7, CG32473, Btnd, kst, Ino80, CG11698, CG34150, Pli, Rep, CG9609, velo, lilli, CG5382, CG2493, CG30423, Polr1A, Panx, CG4281, CG33792, CG6041, Arl8, CG10466, Hrb87F, Cdc5, Snx21,
RanBP3, Tsc1, wls, CG3702, Xrp1, eIF4E3, Mdh2, vis, gkt, senju, CG15916, Chrac-14, CG7744, rpk, Kif3C, Hcs, Pi3K92E, Cul5, Afti, CG10465, Tango11, CG17816, CG2794, sei, Vha16-3,
Ctr9, CG3226, htt, CG4849, ND-B15, Src42A, CG3568, Bub1, caps, CG13365, Mob3, Akt, TyrRS, CG34323, PolE1, Gem3, tut, mam, Nup133, fs(1)N, Pop5, l(2)SH0834, CG9917, CG3408, Ip259,
CG9150, Sk1, mthl8, CG7386, DCTN6-p27, CtBP, a10, Dlip2, ppk29, aph-1, Spn28B, sn, CG32756, cm, CG12868, HP5, PGRP-LE, alpha-Spec, CG34195, Npc2e, CG8944, Cdc42, Lst8, CG11885, Rab30,
sofe, PpD3, CG31689, Lamtor2, csul, CG9922, Lac, CG4957, RpLP2, Rab14, bdwf, crol, NimB4, CG3776, CG8079, Nup160, Hrd3, osi, or, CG14762, CG42568, CG13390, CG5390, Npl4, CG8320,
CG16865, vig, CG30487, CG8569, RpL13A, CG13896, l(3)04053, SMC6, Nup214, CG8093, CG43901, Ssb-c31a, Cdk12, CG7791, CG9222, CG42553, Past1, CG13970, Orct, FBgn0035195, Eb1, DIP2, CG13086, Fem-1, Su(dx),
Rbp1-like, deltaCOP, fmt, SecS, Moca-cyp, Not10, CG16890, Spf45, e(y)2b, CG11309, CG12104, Nadk2, Prim1, Nlp, Su(var)2-10, Vdup1, His4r, CG5157, Skp2, sli, LBR, CG4022, fs(1)h, U3-55K, CG11158,
omd, spn-F, GATAd, FBgn0024332, boca, Taf5, mIF2, pasi1, FBgn0036999, RagA-B, CG1789, Ugt317A1, CG17193, RagC-D, Pgm1, Pcmt, rno, Srp68, CG2182, corn, Rpt6R, zda, Grx5, mRpS30, Vps4,
comt, CG7530, CG6420, CG8388, sky, Gmer, Sgf11, fidipidine, AsnRS, CG16736, Polr3E, Snap24, CG1951, CG10602, CG32483, aos, CHMP2B, app, CG3939, CG2685, Axud1, Pex12, FBgn0040237, mdlc, Frmd5,
Fign, Hsl, Pp2B-14D, RpL17, JhI-21, ida, asrij, upd3, Aptx, Rcd2, CG5726, RpS8, CG14022, CG12379, bc10, CG32280, Sap130, Usp16-45, Nup153, Ir76a, CrebB, PolH, FBgn0032361, FANCI, Sas-6,
CG31516, RNaseX25, Rev1, CG13032, cora, CG13018, CG14410, CG11696, CG12851, px, CG32485, CG33144, smog, Kdsr, Hsc20, CG4645, P5CDh1, CG12012, Nipped-B, PIP4K, CG15387, Fbxo42, Nfs1, CG32163, rumi,
Hrb98DE, Vps2, Deaf1, SF1, CG13511, Pits, Bmcp, asRNA:CR42254, CG32202, CG15111, CG11825, CG11790, qkr58E-3, CG6661, CG15014, l(1)G0004, Pask, La, CG31373, Phs, CG12384, Rab40, CG12391, Keap1, CRMP,
lic, CG8547, CG30273, Spn77Ba, CG9921, CG11723, l(1)G0320, CG6006, mei-P22, CG10600, ATPsynbeta, CG11474, CG4872, Rint1, CG3184, p38b, CG15211, CG14635, CG8230, fax, rho-7, Tl, FBgn0014002, Slu7, Ntmt,
ATPsynB, Unc-115b, TH1, RalGPS, CG15107, CG1598, uno, Arms, Prosap, lmgA, CG32425, wgn, chas, Rpn2, for, Dg, Clp, Trf4-1, FBgn0261606, Dcr-2, Ubc10, Nna1, HisCl1, CR14798, dnc,
Rai1, CG6424, beta'COP, Epg5, CG1275, CG3368, FBgn0015324, RpS29, CG6178, CG6664, CG1648, Spag1, CG12325, GckIII, CG3402, ATPsynF, vers, mRpL48, thoc7, PAN3, CG10265, Alg13, CG34132, GNBP3, FBgn0019643,
CG12374, Bap55, CG1827, eIF2Balpha, mei-W68, CG10383, jb, RpS25, Crk, CG14441, baf, Atg5, Polr1B, ITP, Nrk, Zw10, Acox57D-p, Mlp84B, CycE, Mdh1, CG10051, Oseg1, Lipt2, pain, CG10809,
pum, Pgls, cl, CG4942, CG14043, CstF64, Vps25, Asph, NELF-B, PAN2, CG13097, Pex14, lncRNA:CR30055, Uba3, CG5447, Tango14, HLH4C, CG12159, CG9948, FBgn0024977, Muted, CG7130, CG9072, RpL10, CG17807,
CG8006, CG12299, Ppcdc, dl, betaTub97EF, kis, CG30095, CG8420, stj, CG8891, CG18809, CG8611, vls, mei-218, MESR4, CG18343, Prosalpha1R, CG11300, tacc, QIL1, CG6951, corolla, CG31460, CG42269, CG14220,
CG4766, CG1671, CG12948, Cpr65Ec, CG7120, CG4592, Ciz1, Trs20, Slc25A46a, CG3008, vlc, BigH1, Fur2, Non3, dally, Npc2b, CG6659, Cog6, slv, CG3558, Pde11, sotv, Nprl3, Lap1, ERp60,
Qsox1, CG6650, Sap47, Arf1, Cdc14, drongo, CG8520, CG30389, msl-3, ebd1, rempA, Iru, Gbeta76C, Polr3B, mRpL35, tw, CG14667, CG11658, CG15390, Iml1, cue, Ube4A, Rab35, Sap30, CG15208,
Cdc50, jigr1, vib, CG3609, CG31111, numb, Nep7, CG33116, CG9154, Bro, Fnta, Cdc16, Caper, Samuel, axed, HP1c, cindr, CG6125, Khc-73, CG34130, PGAP3, dbr, homer, Gr5a, CG10395,
CG6409, tub, CG2694, CG42336, Ttc1, Cals, CG4854, CG10405, CG17292, CG5504, sd, CG9240, GramD1B, TpnC73F, CG42260, mthl4, CG8064, Ptx1, MED10, CG10949, CG33170, CG5500, Ac76E, feo, Sf3b5,
CG12133, mxt, CG6005, CG5273, beta-Spec, Ppt2, lin-52, CG14183, Acox3, tsh, CG9636, Parg, Gr59f, CG2202, frj, Abcd3, Alg14, CG30427, CG34183, myd, CR14033, SA1, CG11694, mRpS14, Pfdn6,
Tsp42Ed, CG16935, gce, CG32243, CG5080, Nedd4, CG42487, scaf, loqs, twy, CG13380, CG10581, Ssdp, CG9849, Rift, CG8460, Prosalpha2, Gar1, pll, sina, RpLP0-like, CNPYb, CG3918, Tim8, Ir31a,
ND-19, slmo, Jra, Acat2, PIG-N, mRpS35, CG32117, FBgn0053092, Gtpx, sqh, eEF1beta, CG31678, Ist1, CG10927, CG15237, CG1896, CG1236, CG3038, gek, hay, CG1907, Cyfip, ko, CG4565, Atg1,
CG42488, dos, bbc, DPCoAC, Dus1, COX7C, CG2604, AQP, CG13692, betaNACtes3, Osbp, CG31457, Idi, Rad9, CG9706, CG6785, TfIIS, krz, Gdh, Jwa, RpL23A, CG9992, beta-Man, CG2017, CG3348,
CG6051, CG14795, l(1)G0289, CysRS-m, bcd, Vps51, Ndfip, GstT4, Pka-R1, enok, CG1239, CG31650, p23, PGS1, Set2, Pp2A-29B, CG16721, Scgalpha, ball, CG32576, Vps28, Toll-9, CG34200, CG18659, FBgn0025806,
mxc, Trissin, Ibf1, Incenp, Phb1, spidey, CG33203, MICU1, Nup358, RpS2, Amacr, CG10674, SkpB, alpha4GT1, Pak, CG11095, ena, CG4949, CG32625, CG17648, CG10274, mtrm, Tango4, Ski6, CG3907,
mago, Paf-AHalpha, CG8323, eIF3a, CG17118, CG3556, CG11178, CG9799, DnaJ-H, Zwilch, Ugalt, CG15701, Apt1, hng1, glec, brn, Psf1, Adar, CG10904, CG7222, CG9485, sfl, CG11413, VhaM9.7-a, eIF2alpha,
foi, Rs1, FBgn0036998, Lsp2, Cdc23, Ekar, CG8003, PIG-P, PolQ, Sk2, RnpS1, CG4596, Rlip, Polr2C, ben, aln, CG31021, kdn, ND-B16.6, flfl, mRpL50, mRpL55, RabGGTa, pix, Zip48C,
CG12194, HPS1, Ufm1, mri, CG31698, CG32813, CG18661, CG6153, Setx, Bin1, CG3961, IntS9, Rabex-5, MFS16, CG11141, Mipp2, HnRNP-K, Atg3, Pms2, caly, CG4970, SLIRP2, Kots, CG11786, L2HGDH,
CG5535, crp, dnt, CG3520, par-6, CG2765, Nf-YA, Sec22, CG13014, Caf1-180, Pld3, spoon, pirk, Ctu2, CG8046, CG8369, CG12155, TBC1D16, CG8289, CG31287, Creld, Klp98A, Fatp1, sau, CG9286,
CG16986, Taf2, NP15.6, PNUTS, Cul3, Klp31E, Dcp-1, Sry-alpha, CG4291, shi, ppk8, mdy, Ugt35C1, RabX1, Trf2, Arfrp1, Polr2A, TyrRS-m, Secp43, CG42372, snf, Dhc64C, Tom70, ssp6, RpL7A,
CG11617, mRpL36, Targ1, lost, RpL35A, CG11679, Galphas, CG12112, CG4133, Ndc80, cGlr2, CROT, COX4L, nej, Trf, CSN7, CG11291, CG31642, Ras64B, MtnA, Rnb, CG42340, lama, CG11779, CG15141,
Lamtor4, Tapdelta, Usp47, CG5934, eca, fy, CG9360, MME1, Ras85D, CREG, CG2217, Df31, bmm, CG10898, r-l, CG10283, CycC, lectin-33A, CG15891, Marc, CG18190, H, CG4278, Ldaf1, CG7220,
crb, SREBP, Smyd4-4, x16, CaMKI, CG31855, mtTFB2, PIG-X, Nab2, BicD, beta3GalTII, ACXD, Pdhb, Tpst, CG15027, Spn77Bb, BHD, ebd2, CG8679, FBgn0052226, CG32091, CG9393, Fer1HCH, CG10341, Xpc,
CG12974, wrd, Orc3, Fak, AnxB10, bin3, Karybeta3, CG2938, Vps15, CG15742, CG8837, CG10343, baz, Orai, CG11970, mgr, CG9300, CG10444, CG12065, Rcd1, CG8788, CG7950, daw, CG13876, Dlip1,
CG6656, vir-1, AlaRS, COX6B, CG15739, swa, mRpL54, CG2747, ATPCL, RpS13, CG32095, SH3PX1, CG30491, trc, Targ2, CG42676, CG31109, CG15375, CG30103, CG4612, Qtzl, Lasp, Elp5, FBgn0011241, CG6479,
Rcd-1, CG6168, CG10669, CG32022, CG3529, CG32213, Usp8, nAChRbeta3, cyc, Bem46, CG14207, Ptpa, Not3, CG42375, Remo, cyst, SMSr, IFT52, Ip6k, CG9302, CG43658, Pex3, CG5567, PolA2, CG32832,
Glo1, wds, CG10195, CG15525, CG10621, MED9, CG11788, DZIP1, Rab10, Idh, CG7970, Pax, RpS28a, inaE, mei-217, Mov10, CG6204, Atu, FBgn0261381, CG11444, SuUR, CG31126, Socs36E, CG15358, pelo,
CG13893, CG5188, CG11362, Ankle2, CG9331, eRF3, Tsp, CG5446, MED30, CG4041, CG7966, dpp, CG17207, gus, epsilonCOP, amrt, Glys, Cul2, Srx, B52, schlank, Zif, CG18335, Gmd, chm,
CG18787, Hexim, chif, CG4911, CG13599, CG13185, rux, RhoGDI, Got2, slgA, TfIIEalpha, CG33332, CG11151, mRpL23, Abi, Rab5, CG13501, Rpt6, shams, CG18249, Dlic, Yod1, Sc2, CG6621, Ufsp2,
clu, CG31729, FBgn0003732, NC2alpha, Trm7-32, CG17359, CG4619, mRpS29, RfC3, CG1607, l(2)37Cd, FBgn0031821, ND-39, CG15386, lectin-28C, Fancl, Akap200, CG1637, l(2)dtl, Bsg, IleRS, BBS1, CG13775, Tsp96F, CG9166,
CG11414, mthl7, gammaSnap1, Vha55, mRpS31, Nadk1a, Cyp6v1, Dp, CG5323, CG8301, CG31131, CkIalpha, CG8671, l(3)73Ah, ZC3H3, Ranbp16, mIF3, CG2100, Aldh-III, CG8326, mRpL4, Dscam4, prtp, PXo, FBgn0015541,
CG4238, Naam, CG33230, brat, polo, Vha36-1, Pyroxd1, RpS16, mRpL52, elg1, CG3335, dmt, CG8001, CG12107, CG4627, primo-1, Fkbp12, CG12818, spartin, Tti1, CG17801, Cenp-C, Top3beta, Ids, CG6813,
adp, stmA, qkr58E-2, CG42558, CSN3, Map60, Patj, Herc4, Bhmt, spn-E, Nuak, CG8507, Sdc, CG5098, ND-B17.2, CG18549, CG13384, Ada1-2, CG14562, CG17652, Spase25, pr, Obp28a, CG42564, Miga,
zf30C, PolrMT, EloA, FipoQ, CG4042, esc, Atg9, Aduk, Syx18, CG1172, Pcif1, Nelf-E, CG8490, dgt4, alphaSnap, CheB93a, FBgn0031781, Dus3, Pat1, CAH3, CG13430, ND-B14.5A, mthl15, CG1701, dgo,
slpr, Frl, spn-A, Elys, trbd, Clc, Taf10, AspRS-m, Fer2LCH, CG32369, Son, mahe, Rab4, Ugt35D1, CG7987, nebu, CG11583, CG5800, CG30114, CG7483, Stt3B, CG12848, rdog, CG7218, Nup62,
CG2201, CG44836, CG4829, CG32448, Bcs1, CG8366, RabX6, CG6683, CG15514, CG14657, swm, RhoGAPp190, sav, nom, Br140, CG3225, CG9406, BCAS2, CG12016, CG5065, Corp, Mpv17, brv3, Trl, mRpL2,
Gem4c, Reepl1, Ilk, Sirt4, Vang, Bka, CG11722, CG40439, msl-1, CG31230, Vinc, CG7518, pim, Spp, casp, mle, ClC-c, flr, dlt, CG5013, CG33774, Efr, CG33017, trsn, CG6805,
yip2, blow, rod, Snx6, msb1l, CG11398, mof, CG14244, FBgn0029899, CG8272, Dph3, brun, Zcchc7, CG16790, obe, Cnb, CG7227, CG5674, Gbeta13F, CG7685, dmpd, CG31125, Adi1, CG4186, Dhc36C,
Mlc-c, Rcd4, CG33107, dap, sdt, CG31251, CG13252, udt, NUCB1, Kdm4B, MTPAP, CG12822, CG12702, DUBAI, CG3281, Mccc2, MBD-like, pn, CG16896, FBgn0022772, Mettl14, CalpB, mib1, CG14483, mRpL46,
CG8578, Vps29, Mlh1, CG11164, CG5196, CG14712, Hmg-2, CG14684, Vha68-1, CG32112, hop, Mulk, MFS3, ATPsynO, Dlip3, CG5805, Tpr2, Mvb12, Mps1, Mtr4, FBgn0266421, CG6465, CG9338, ND-30, Uba1,
CG2021, CG6843, CG11089, Boh1, GstZ2, Coq5, ncd, CG4622, dod, Taf6, Sgt1, CG1486, nes, timeout, Hcf, bun, CG15019, CG17672, Ddrgk1, Snx27, Ucp4A, Reps, Dpm2, ttm50, Polr3G,
Pp1alpha-96A, lds, FBgn0051713, HSPC300, Acadvl, Roe1, ncm, CG14286, EMC2A, RASSF8, mRpL45, CG1750, Pgant1, cpb, CG42699, Icmt, nonA-l, Rbfox1, Aef1, CG11357, CG6230, Ptp61F, Sem1, Nagk, twr,
CG4593, Arl2, CG15093, SerRS-m, T48, Sec23, CG1103, Polr2G, loaf, CG11857, her, CG14787, l(3)mbt, CG13895, FBgn0013984, CG2260, EMC7, CG15743, ATPsynCF6, HIP-R, Pka-C1, okr, Cog3, rush, CG4611,
Septin4, CG4338, Sr-CII, Ate1, CG18428, Ctu1, mRpS10, CG9752, mldr, stl, Kr, Acf, Tsp42Ea, egl, FBgn0260441, Zip102B, Lint-1, SdhA, Pepck2, CG10962, CG8204, CG5554, l(2)k14505, Cap-D3, Alp1,
CG31752, CG13175, unc-13, LSm1, Oxp, Trs33, Kpc1, CG5715, CG14079, BEAF-32, RpL6, CG3808, CG14767, CG2818, Rfk, fliI, REPTOR-BP, CG5880, Rnp4F, ctp, Mrgn1, Rpt4, smg, CG17982, CG14630,
ND-B18, CG13994, Ptp4E, bur, mora, Ant2, FBgn0262742, bou, rut, FBgn0264255, CG15625, mod, Hmgcr, CG15706, CG33172, CG33181, CG11168, RpS21, CG7394, CG9705, clos, CG8237, CG14507, tx, Prat,
yki, CG34279, Prtl99C, cbt, CG17734, CG5823, cpx, CG17977, RpL12, U2af38, AP-2sigma, CG17598, Der-1, Cdk8, CG2852, CG9123, SLC5A11, CG5946, vap, CG31388, CG7737, CG42671, CG8892, Tpt, CG14647,
Pngl, CG18273, Taf3, Syx7, CG3732, Nepl16, Mvl, Sema1b, tna, waw, Duba, RpS15, CG30403, ave, CR30374, CG18766, CG4887, btn, CG33791, CG17746, CG7099, GstO2, RnrL, CG8298, Hyls1,
CalpA, CG9171, mr, CG3308, CG7215, Trpgamma, ari-1, Sec20, lncRNA:CR34006, Nph, eIF3i, RpL36, Aldh, Reg-5, Opbp, Non2, Meltrin, Tctp, CG42364, CG6638, CG10445, EMC2B, CG16863, mub, CG33307,
CG1840, cathD, CG17059, CG32939, muskelin, Rtnl1, Chi, sl, l(3)psg2, eIF3k, Ddx56, Acph-1, CG9068, CG30020, CG33722, Gr93a, Srlp, gdl-ORF39, Chchd2, CG10804, DCP2, Isha, Ublcp1, RNASEK, nwk,
Blos3, Chchd3, hdm, CG12926, CG1503, CG3511, VepD, CG9132, CG6729, ocn, CG14693, Mst85C, CG11986, Ptp69D, upSET, Ost48, CG14074, CG3792, CG13204, CG13698, CG12945, Mks1, Csgalnact, AP-2alpha, CG18528,
l(3)L1231, CG43367, Cerk, PTPMT1, ewg, Adat1, Dsor1, Bre1, Kap3, Mes2, CG4049, Diedel, Fcp1, WRNexo, Taf1, Gagr, ttv, CG34316, CG32856, Acbp1, CG7872, Ehbp1, CG12241, sut1, Nop10,
TTLL15, REPTOR, wol, Rpt3R, ASPP, Tif-IA, CG5877, Fam92, CG31638, CG3437, iPLA2-VIA, Ptpmeg, CG42542, nop5, IKKbeta, UBL3, ETHR, tefu, Dbp45A, arx, CG31776, DCTN2-p50, Dbct, Vha14-1, Prp4k,
CG4294, CG5180, Acsf2, Dref, CG43394, Sse, CG14054, CG15443, Tomosyn, CG31220, CG30503, ix, FBgn0033356, CG17127, Rilpl, nmo, PheRS-m, CG10098, Rdh1, Rpn12, ergic53, Csp, fray, CG12259, Graf,
Alg7, ClpX, Atac2, CG33474, Hen1, RecQ5, Trmt61, Gip, Smox, CG15336, Rab11, RpS14b, CG5757, CG3594, dve, CG7739, BORCS5, FBgn0032906, Ing5, mRpL39, CG1024, ND-B14, Adk2, CG34288, FBgn0259196,
DEF8, Det, FBgn0010575, Spindly, Pmm2, Zmynd8, CG11170, CG32512, Eogt, CG1529, Grip163, Pmvk, Sdhaf3, RSG7, pita, CG3626, CG7166, Rad51D, tweek, CG8187, S1P, Pstk, poe, Prim2, ND-13A,
peb, Gale, NitFhit, CG31365, Cul6, COX5B, Rtf1, Cse1, CG7943, CG32037, pinta, RpL34a, ox, cnn, CG10286, RpL3, gzl, DnaJ-1, mus81, AlkB, Leash, eIF4G1, Or67b, CG6470, CG8620,
RhoGEF3, CG18764, Nepl3, Orc5, Mnr, XRCC1, pasha, Cftr, CG32694, Chd3, CG17883, kel, Swip-1, CG11110, CG15484, CG3719, Nulp1, Bet1, CG9784, CG6937, GAA1, gro, CG10344, CG11307, Rgl,
Ccdc58, CG13671, ATPsyngamma, CG16711, Etl1, dor, CG2006, Gr97a, bug, imd, Uev1A, Urm1, CG10428, Lsm10, mRpS18B, Drp1, CG1602, Mtmr6, ecd, mu2, CG17097, RhoGAP19D, CRAT, CG11127, CG12121,
CG10139, Bcat, Rab6, mRpL9, Vps39, FBgn0029173, CG5828, CG2224, betaCOP, Vta1, Atg7, CG10470, FBgn0261014, Nelf-A, CG18731, CG15912, CG7110, CG7668, FIG4, CG32815, Nup205, Tm1, Pde8, CG32195, Pkc98E,
Capr, CG34179, awd, CG3632, wkd, CG42232, E(bx), CG42376, Dph2, mRpS18A, CG4820, Lkb1, CG4098, GNBP1, Coq6, CG5721, CG13689, Taf13, CG15715, CG1965, Galphao, CG12730, bam, Lk6, Prip,
Nup43, rg, Cyp40, MED20, CG13126, CG1628, Arl4, CG3817, FBgn0038035, Spn27A, APC10, Ack, CG5292, l(3)72Dn, su(Hw), CG17841, sunn, Rpp25, vito, CG17574, fz3, Elp4, Fib, CG1116, Topors,
CG11756, Use1, FBgn0019886, CG15747, ERp44, Act5C, FBgn0035002, CG33158, Syx4, CG6654, RpL18A, Nbr, peng, CG4537, qless, CG34214, CG5885, p38c, Sqor, Vps45, CG12863, CG12991, Atat, Rrp4, Hap40,
Nup107, CG3603, Den1, CG7328, Adgf-A, CG31751, CG18135, E2f2, Ubr3, Hsp22, FBgn0021818, Galk, NC2beta, CG11537, ERR, RpL24, CG8405, hiw, CG6023, Pif1B, CG9330, TRAM, ari-2, TfIIA-L, bowl,
mRpL14, tok, Arp2, CG4646, akirin, parvin, pdgy, tank, boi, CG1622, CG4282, PIG-Wb, CG17658, cbc, CG32590, Wdr24, CG18170, CG16800, DCP1, His3.3A, Catsup, Hydr2, Ntf-2r, mus101, Taz,
RFeSP, CG42724, SCaMC, CG3337, Pfas, CG12942, Sas10, Sec31, EbpIII, CG14696, Strump, Ets97D, enc, gny, CG13124, Rbp9, Prx2, galla-1, Cka, Eaf6, CG11906, CG10747, Akr1B, Gdap2, Tak1,
CG9536, Syt12, CG12883, sloth1, Bruce, Nop17l, Eno, CG4553, mrj, CG1971, Atxn7, Cisd2, Hsp68, mthl5, RpL27, mbm, Rh4, PlexA, shf, CG13085, CG14312, RpS19b, Lztr1, uncNacbeta, pico,
CG8360, BOD1, CG11050, park, mtgo, sle, udd, flw, tou, Obp93a, cnc, chb, tant, Fibp, l(2)k01209, lncRNA:CR32368, dgrn, CG4198, DhpD, spn-D, AnxB9, alien, HDAC1, rgr, CG6652,
Spase22-23, Art7, jumu, CG9067, CG12698, Pih1D1, aurB, Cdc2rk, CG7382, eIF3b, Vps20, Hsp60A, Mppe, Hez, CG31715, Chc, CG9044, CG15209, eIF3l, Vps53, cno, stac, CG5290, CG11367, CG42382,
temp, CG5708, CG7407, Pgant7, CG18130, INPP5E, VhaSFD, CG4199, Polr3F, ScsbetaA, Ir60b, l(3)87Df, vih, FBgn0033059, Brms1, FBgn0259979, CG3021, Irc, Shc, Gos28, CG15084, Nep2, CG13926, CG12824, Sf3b2,
CG13784, Kdm5, repo, DIP1, CG4360, CG14563, CG9288, Roc1b, CG5439, Ranbp21, SoxN, CIA30, CG9281, CG4210, CG1416, lig, Got1, Dmtn, 4E-T, Kul, CG10565, aub, Argk2, FBgn0038421, Sec3,
CG15160, CG16903, CG1998, CG10959, CG12025, Poc1, CG6689, Apc, osa, CG6179, CG4882, CG34334, CG12171, CG11109, Brr2, CG14194, Hsp83, CG11961, CG10958, gammaTub23C, CG4686, Nhe2, mRpL28, MFS10, kappaB-Ras,
sra, Cnx99A, arm, Nct, Mst36Fa, Nin, Meics, shu, CG8924, CG34376, CG5521, Plap, Ns1, IntS1, CG15877, Spn28Dc, Trpml, r, Ravus, kkv, DNAlig1, kin17, Rel, Scsalpha1, CG6425,
d4, SPARC, egh, CG15356, trh, Synj, Art1, CG30414, CG13369, IntS11, BaraC, CG1532, GMF, egr, TM9SF2, Arp6, SAK, CG7889, FBgn0033465, nsl1, msi, Phax, CG2124, Cyp6t1, PEK,
cer, Dyrk3, CG31360, mino, hob, CG31467, tex, bocks, CG5776, CG45263, CG9396, Inx7, mbc, Elba2, CG10939, pot, Polr2I, Scm, CG10907, SsRbeta, CG10336, FBgn0033075, Atg13, mRpL19, Yip1d1,
Atac1, BORCS7, Prosbeta2R2, CG7974, YME1L, CG4558, Tsp39D, trx, blot, LPCAT, CG5335, CG1273, p24-1, Stt3A, CG13531, Drice, CG3434, ND-42, CG3176, Setd3, FBgn0083984, Nse4, CG31826, CG15117, Ostgamma,
stil, CG9646, Ric, ClpP, Dpit47, CG31955, AhcyL1, CG14339, CG12081, SCAR, CG13084, nolo, CG6709, Mcm2, CG7183, Tasp1, Spt7, CycB3, Lon, cta, sip3, Kap-alpha3, Pop1, FBgn0037636, CG7201,
CG2887, Rpn10, Dpm3, Polr3A, CG43155, snRNP-U1-C, CG7208, CG10132, mtm, Taf4, Ugt316A1, CG1360, CG10543, Nmdmc, CG10631, Cdc6, Adgf-A2, AP-1sigma, CG6324, slim, CG34125, hebe, sxc, Tfb1, AP-1gamma,
Rad60, CG2767, Echs1, CG31106, Gapvd1, z, RpL5, CG11248, Sec13, CG8516, RnrS, CG6695, CG6191, MTA1-like, RhoGAP68F, Elk, Rrp47, CycG, COX7B, CG42381, CG15047, ckn, Ube3a, Seipin, Gpo1,
CG14929, CG17078, MICAL-like, CCT6, RNF220, Mvd, inc, Rad17, CG12849, ZnT35C, Arp10, Xxylt, CG31204, CG2924, Asx, Ncoa6, MBD-R2, Mat1, mRpS24, Mmp2, qin, CG31441, CtIP, CG15370, Prx4,
ND-20, CG4975, Klp67A, E(spl)m3-HLH, CG3663, Slik, CG7564, CG18294, CalpC, Prp31, CG12520, Blos2, sqd, RpL23, Syx6, CG10628, CG13690, CG17202, ear, CG32278, Atf3, spri, CG11902, CG33225, D2hgdh,
RasGAP1, UK114, tamo, CG4707, Vps36, RpLP0, Regnase-1, CG13392, mon2, mop, Ddx1, Gclc, CG4822, FBgn0086901, Cox17, lgs, CG12204, CG13148, Cht11, CG9590, l(2)k09913, Snr1, CG3358, ScsbetaG, Orc6,
Nubp2, CG14641, FBgn0000054, cic, asp, Cep97, RhoGAP92B, CG5191, Arfip, qkr54B, mld, Prx3, Alg12, Vha68-2, CG32669, Sec15, CG31601, CG13117, Srg3, PTP-ER, raw, Svip, CG10053, CG30094, Cbp20,
CG30016, CG32436, Rrp45, CG15576, CG6891, CG17834, Tep4, CG7369, eIF3h, I-2, ssp2, c12.1, mtSSB, fws, GXIVsPLA2, Cys, Tmx3, Bap170, CG7879, Mob2, Rrp46, MRG15, l(2)gd1, CG17650, tos,
shrb, CG17186, CG32679, Arc2, Caf1-55, CG5116, morgue, Hacd1, indra, Eip63E, CG11674, CG9467, PIG-C, RpL11, Rab23, Tmtc3, Syx17, pug, Glyat, Pez, CG7457, Hr39, LysRS, eIF2Bdelta, CG11436,
CG34116, Dab, CG8531, Tes, 5PtaseI, CG4511, Mul1, Cyt-c1L, Wee1, cuff, CG13733, mRpS2, CG4594, Tmem18, Vps8, CG6254, ea, CG4972, CG1941, l(2)k10201, CG7246, Ptpmeg2, RhoGAP5A, ref(2)P, Ubqn,
RpL28, Srp19, Desat1, RpS3, CG11563, CG6885, porin, CG33964, HemK1, Atx2, CG34277, CG12099, chk, CG17490, rnh1, CG4789, CG14971, CG30349, mew, CG11454, Rab8, RpL30, CG34043, CG13005, Pfrx,
trr, Cdk9, CG4119, CG33995, lark, EloC, Pka-C3, Pabp2, mRpS33, MED27, CG13096, GILT2, CG9205, lili, fab1, CG6418, CG8475, Rhp, CG13364, Nipsnap, CG6550, SMC2, CG34408, Spc105R, Sgf29,
Rsph4a, CG10337, Tom20, CG14931, usp, CG33469, CG42557, CG5245, barc, Klp68D, Hrb27C, CG34228, CG9257, Efa6, Gmppa, Polr3C, Syngr, CG4995, syd, CG1309, CG33493, ebi, ssp3, Vav, CG13081,
CG33229, ATPsyndelta, CG13751, Rpn5, CG1316, Pp2C1, Ibf2, chn, C3G, CG5727, CG31174, CG12301, mmy, hzg, Bug22, Cmpk, ORMDL, CG33306, cype, smo, Atg6, CG13894, strat, gammaCOP, CG30496,
CG15439, Npc1a, CG17712, FBgn0041203, CycB, PIG-B, Usp39, GCC185, Tsp3A, BCL7-like, Ubc2, CG31674, Zyx, AIMP3, AstA-R1, galectin, Hip1, CG14650, Ada2b, GPHR, Rpt2, CG11629, CG13694, CG17568, cav,
CYLD, ABCB7, Vti1a, Naa60, lncRNA:CR42862, PMP34, Grip75, wek, Tsp42Ef, CG14629, CG32061, Nasp, GlcT, CLS, fs(1)M3, CG17068, sals, O-fut1, CG17486, CG12170, car, CG10353, lsn, BuGZ, Rpn1,
CG13625, BTBD9, CCDC53, 128up, Pgant3, Uxt, beag, CG32706, CG17224, CG5167, CG33770, stwl, sick, CG6325, Gapdh1, CG31626, CG3631, eIF2A, SERCA, CG15892, por, CG31974, Pkn, RpS24, Not1,
dtn, gudu, Dok, RpL7, CG32104, CG1227, mbf1, CG14408, CG2790, CG5653, Gmap, CG4036, CG8778, CG2712, CG14230, T3dh, CG11811, MED7, GluProRS, EndoA, CG42637, wisp, chico, D12, Pex6,
santa-maria, CG13955, CG32486, trus, CG6707, CG1542, eIF3d1, CG18213, RpS18, CG7420, form3, P32, CG10864, Megf8, CG8321, Sugb, CG6665, mRpS25, Naprt, sun, CG1902, cona, CG9667, PCID2, CG6015,
CG10431, Alh, Mitofilin, CG2082, wcy, CG5339, AANATL5, Mic26-27, CG4896, didum, CG3505, CheB38c, CG34199, COX5A, mRpS21, Dpy-30L1, FBgn0022246, CG9213, shot, CycH, CG13454, zuc, CG8478, lmgB, babo,
CG14995, Gasz, Naa30A, Patronin, Faf2, fest, Dronc, Arv1, vimar, crok, CG32196, CG6231, TBC1D23, phtf, Sobp, CG3698, mei-41, hd, mTor, CG33695, Rab3-GAP, ghi, chinmo, Jon65Ai, CG11964,
nmd, eEF1delta, LeuRS-m, CG2247, dare, CG7202, ast, CG9743, Rheb, sba, CG3679, Es2, dgt1, Ype, CG12783, Orc2, CG3862, rept, tmod, CG11590, pps, Gnpat, CG6724, BoYb, bif,
stck, CG7341, JMJD7, CG6712, CG34008, Pgant6, Drsl6, stet, Ote, Acer, p120ctn, Slbp, regucalcin, Tsf2, Saf6, pall, SpdS, RIOK1, mRpL18, eIF1A, CG6126, Socs16D, Hph, FBgn0052500, Papss,
Pp4-19C, CtsK2, Cpsf100, Wdr82, Polr1D, FBgn0028974, CG42307, CG3919, btz, FBgn0025286, wapl, CG5478, CG3651, mRpL38, su(sable), CG12056, rhi, Gcn2, Sara, jtb, Aven, CG4287, CR40282, Sply, arr,
CG5937, Stlk, bisc, Grp170, Tmem214, Pmi, t, CG31103, Fdx2, Abp1, Rnf11, ArfGAP3, alc, Sfxn2, CG13601, Abcd1, Agpat3, CG8613, CG7806, Fur1, HDAC4, MKP-4, CG7766, Ctns, dsh,
row, CG31635, sced, CG32075, disp, Teh1, Tudor-SN, FBgn0028336, CG30105, CG8010, RpL8, prod, Mcr, del, Sil1, blw, MSBP, CG10948, CG14229, gfzf, Wdr59, mask, kibra, CG30289, CG32767,
SelT, mEFTs, CG30344, CG4293, CG14232, U4-U6-60K, Vamp7, CG17187, CG9372, CG13742, norpA, Jhbp4, CG6574, Golgin245, gw, fng, Def, colt, eIF3g1, Rpn8, glo, ZnT41F, jub, eIF2Bgamma, CG16989,
CG8353, cad, cact, CG6685, pzg, SmydA-3, CG13850, CG4554, fl(2)d, Wdr92, CG8372, CG17612, Alp12, PCNA2, fan, Shark, Vps37B, EndoGI, FBgn0265988, CG4080, CG4404, CG33178, CG34117, Debcl, Mettl2,
CG7492, HisT, Ipk2, CG15643, Dyb, Hmgs, rig, CG5541, ppl, Usp20-33, CG34159, Phae2, dlg1, CG10089, Cap-D2, vari, Reph, CG2126, Naa35, Ncc69, dao, Rtca, CG9581, Ran, BthD,
CG12853, BRWD3, Sys1, CG7985, CG11149, Pur-alpha, sinu, Ntan1, CG10222, Nmnat, Gbeta5, Trs23, kri, CG13551, Coa7, Amph, Dlg5, pch2, Grip84, Arl5, Pcf11, sel, CysRS, sgg, Karl,
Cpr60D, NtR, trbl, MED11, armi, Nf-YC, raskol, Bicra, CG14778, mms4, Rae1, l(2)34Fd, CG17660, FBgn0044510, CG6928, CG17646, Tim9a, Sema1a, CG42565, mim, Atac3, Als2, mRpL42, CG6094, pAbp
